Reaction class: C1a-C8x:*-N5x:C2c-C8y; C1b-C8x:O1a+*-*+N5x:C2b-C8y; C2b-C8y:*-C8y:C1b+C2c-C1x+C8y; C2b-C8y:*-C8y:C1b+C2c-C8x+C1y; C2c-C1y:*-*:C1a+C1b+C2b-C1a+C1x+C8y
KEGG reaction class RC02190 (atom-type changes at the reaction centre, the different atoms and the matched atoms)

## Substrate-product pairs
* Geraniol / Actinidine

## Reactions
* Geraniol <=> Actinidine (R08502)
